Pathway: menaquinone biosynthesis
Organism: Xylella fastidiosa (strain M23)

Class: Quinol/quinone metabolism

Sub-pathway: menaquinol from 1,4-dihydroxy-2-naphthoate
Step 2 of 2: Ubiquinone/menaquinone biosynthesis C-methyltransferase UbiE, gene ubiE (XfasM23_0740), UniProt B2IA21, EC 2.1.1.163, 2.1.1.201
  a 2-demethylmenaquinol + S-adenosyl-L-methionine = a menaquinol + S-adenosyl-L-homocysteine + H(+) [RHEA:42640]
  a 2-methoxy-6-(all-trans-polyprenyl)benzene-1,4-diol + S-adenosyl-L-methionine = a 5-methoxy-2-methyl-3-(all-trans-polyprenyl)benzene-1,4-diol + S-adenosyl-L-homocysteine + H(+) [RHEA:28286]
  Evidence for the pathway: by sequence model
